EC 2.3.1.195: (Z)-3-hexen-1-ol acetyltransferase

Reaction catalysed:
- (3Z)-hex-3-en-1-ol + acetyl-CoA = (3Z)-hex-3-en-1-yl acetate + CoA
Comments:
- The enzyme is resonsible for the production of (3Z)-hex-3-en-1-yl acetate, the major volatile compound released upon mechanical wounding of the leaves of Arabidopsis thaliana.
Class: Transferases (EC 2.-.-.-) > Acyltransferases (EC 2.3.-.-) > Transferring groups other than amino-acyl groups (EC 2.3.1.-)
Rhea reactions: (3Z)-hex-3-en-1-ol + acetyl-CoA = (3Z)-hex-3-en-1-yl acetate + CoA (RHEA:28254)

Swiss-Prot proteins (1 in 1 organisms):
- Arabidopsis thaliana (Mouse-ear cress): CHAT (Q9SRQ2)
